B4GALT3 (UDP-Gal:betaGlcNAc beta 1,4- galactosyltransferase, polypeptide 3)
Signalling relations curated in SPIKE. Organism: Homo sapiens.

Interacts with: SURF2 (IP) [PMID 16169070]; SAT1 (IP) [PMID 16169070]; ARL15 (IP) [PMID 16169070]